Organism: Staphylococcus aureus (strain Mu50 / ATCC 700699)

Sub-pathway: D-xylulose 5-phosphate from L-arabinose (bacterial route)
Step 2 of 3: Ribulokinase, gene araB (SAV0552), UniProt P63549, EC 2.7.1.16
  D-ribulose + ATP = D-ribulose 5-phosphate + ADP + H(+) [RHEA:17601]
  L-ribulose + ATP = L-ribulose 5-phosphate + ADP + H(+) [RHEA:22072]
  Evidence for the pathway: by sequence model

Pathway: L-arabinose degradation via L-ribulose (carbohydrate degradation) in Staphylococcus aureus (strain Mu50 / ATCC 700699).
